Curated chemical-gene interactions, Comparative Toxicogenomics Database
Organism: Equus caballus

The compound results in decreased activity of protein:
- BCHE (PMID 31194956)

Compound: Galantamine (MeSH D005702)
